GLRX5 (glutaredoxin 5)
Signalling relations curated in SPIKE. Organism: Homo sapiens.

- Interacts with: VHL (Y2H) [PMID 17145710]; HLA-B (Y2H) [PMID 17145710, 17353931]; GAS7 (IP) [PMID 16713569]